Utilization of glucitol

Organism: Bacillus subtilis 168
Source: SubtiWiki functional category

Parent categories: Metabolism > Carbon metabolism > Utilization of specific carbon sources

Genes and their functions:
- gutB (BSU_06150): glucitol utilization
   product: D-sorbitol dehydrogenase
   EC: 1.1.1.14
   reaction: D-fructose + H+ + NADH => D-sorbitol + NAD+ (according to UniProt); NAD+ + xylitol => D-xylulose + H+ + NADH (according to UniProt); L-iditol + NAD+ => H+ + L-sorbose + NADH (according to UniProt)
   cofactors: NAD+ (according to UniProt)
- gutP (BSU_06160): glucitol uptake
   product: glucitol permease
- gutR (BSU_06140): regulation of glucitol utilization
   product: transcription activator
